Pseudomonas aeruginosa PA14 (BioModels MODEL2205090001): Citrate cycle (TCA cycle)
Organism: Pseudomonas aeruginosa UCBPP-PA14
7 reactions and 11 genes.
The model assigns no subsystems; reactions are grouped by the KEGG pathway of their KEGG reaction, so a group may be only a fragment of its pathway.

1. Fumarase (FUM), EC 4.2.1.2
   Fumarate + H2O ⇌ L-Malate  (cytosol)
   Genes: PA14_53220 or PA14_56300 or PA14_58030
   Rhea 12460, 12461; KEGG R01082; MetaNetX MNXR99705

2. rJB00262, EC 1.1.5.4
   Ubiquinone-9 + L-Malate → Ubiquinol-9 + Oxaloacetate  (cytosol)
   Genes: PA14_19470 or PA14_61400

3. Citrate synthase (CS), EC 2.3.3.3, 2.3.3.1, 2.3.3.16
   Acetyl-CoA + H2O + Oxaloacetate → Citrate + Coenzyme A + H+  (cytosol)
   Genes: PA14_44070
   Rhea 16845, 16846; KEGG R00351; MetaNetX MNXR96920

4. Aconitase (half-reaction A, Citrate hydro-lyase) (ACONTa), EC 4.2.1.3, 4.2.1.99
   Citrate ⇌ Cis-Aconitate + H2O  (cytosol)
   Genes: PA14_41470 or PA14_44290
   Rhea 10228, 10229; KEGG R01325; MetaNetX MNXR95386

5. Aconitase (half-reaction B, Isocitrate hydro-lyase) (ACONTb), EC 4.2.1.3, 4.2.1.99
   Cis-Aconitate + H2O ⇌ Isocitrate  (cytosol)
   Genes: PA14_41470 or PA14_44290
   Rhea 22144, 22145; KEGG R01900; MetaNetX MNXR95387

6. Phosphoenolpyruvate carboxykinase (PPCK), EC 4.1.1.49
   ATP + Oxaloacetate → ADP + CO2 + Phosphoenolpyruvate  (cytosol)
   Genes: PA14_68580
   Rhea 18617, 18618; KEGG R00341; MetaNetX MNXR103099

7. Pyruvate carboxylase (PC), EC 6.4.1.1
   ATP + Bicarbonate + Pyruvate → ADP + H+ + Oxaloacetate + Phosphate  (cytosol)
   Genes: PA14_71740 and PA14_71720
   Rhea 20844, 20845; KEGG R00344; MetaNetX MNXR102391